Alanine, aspartate and glutamate metabolism /// Arginine and proline metabolism in an organism that the file does not name
Subsystem of OptFlux repository model iCM925, a genome-scale metabolic model of an organism that the file does not name. It holds 2 reactions and 2 genes.

reaction | equation | compartment | EC | gene rule | PMID
ARGSS: Argininosuccinate synthase | asp-L + atp + citr-L → amp + argsuc + h + ppi | cytoplasm | 6.3.4.5 | Cbei_4515 | -
ARGSL: Argininosuccinate lyase | argsuc → arg-L + fum | cytoplasm | 4.3.2.1 | Cbei_4516 | -